1-Methyl-3-isobutylxanthine (part 20 of 34)
Homo sapiens, Comparative Toxicogenomics Database, MeSH D015056

- [INS protein co-treated with Dexamethasone co-treated with 1-Methyl-3-isobutylxanthine co-treated with Indomethacin co-treated with bisphenol A] results in increased expression of TICAM2 mRNA (PMID 28628672)
- [INS protein co-treated with Dexamethasone co-treated with 1-Methyl-3-isobutylxanthine co-treated with Indomethacin co-treated with bisphenol A] results in increased expression of TIGD6 mRNA (PMID 28628672)
- [INS protein co-treated with Dexamethasone co-treated with 1-Methyl-3-isobutylxanthine co-treated with Indomethacin co-treated with bisphenol A] results in increased expression of TIMMDC1 mRNA (PMID 28628672)
- [INS protein co-treated with Dexamethasone co-treated with 1-Methyl-3-isobutylxanthine co-treated with Indomethacin co-treated with bisphenol A] results in increased expression of TIMP3 mRNA (PMID 28628672)
- [INS protein co-treated with Dexamethasone co-treated with 1-Methyl-3-isobutylxanthine co-treated with Indomethacin co-treated with bisphenol A] results in increased expression of TLE3 mRNA (PMID 28628672)
- [INS protein co-treated with Dexamethasone co-treated with 1-Methyl-3-isobutylxanthine co-treated with Indomethacin co-treated with bisphenol A] results in increased expression of TLR3 mRNA (PMID 28628672)
- [INS protein co-treated with Dexamethasone co-treated with 1-Methyl-3-isobutylxanthine co-treated with Indomethacin co-treated with bisphenol A] results in increased expression of TM2D1 mRNA (PMID 28628672)
- [INS protein co-treated with Dexamethasone co-treated with 1-Methyl-3-isobutylxanthine co-treated with Indomethacin co-treated with bisphenol A] results in increased expression of TMBIM4 mRNA (PMID 28628672)
- [INS protein co-treated with Dexamethasone co-treated with 1-Methyl-3-isobutylxanthine co-treated with Indomethacin co-treated with bisphenol A] results in increased expression of TMED10 mRNA (PMID 28628672)
- [INS protein co-treated with Dexamethasone co-treated with 1-Methyl-3-isobutylxanthine co-treated with Indomethacin co-treated with bisphenol A] results in increased expression of TMED9 mRNA (PMID 28628672)
- [INS protein co-treated with Dexamethasone co-treated with 1-Methyl-3-isobutylxanthine co-treated with Indomethacin co-treated with bisphenol A] results in increased expression of TMEM132C mRNA (PMID 28628672)
- [INS protein co-treated with Dexamethasone co-treated with 1-Methyl-3-isobutylxanthine co-treated with Indomethacin co-treated with bisphenol A] results in increased expression of TMEM140 mRNA (PMID 28628672)
- [INS protein co-treated with Dexamethasone co-treated with 1-Methyl-3-isobutylxanthine co-treated with Indomethacin co-treated with bisphenol A] results in increased expression of TMEM185A mRNA (PMID 28628672)
- [INS protein co-treated with Dexamethasone co-treated with 1-Methyl-3-isobutylxanthine co-treated with Indomethacin co-treated with bisphenol A] results in increased expression of TMEM200C mRNA (PMID 28628672)
- [INS protein co-treated with Dexamethasone co-treated with 1-Methyl-3-isobutylxanthine co-treated with Indomethacin co-treated with bisphenol A] results in increased expression of TMEM230 mRNA (PMID 28628672)
- [INS protein co-treated with Dexamethasone co-treated with 1-Methyl-3-isobutylxanthine co-treated with Indomethacin co-treated with bisphenol A] results in increased expression of TMEM245 mRNA (PMID 28628672)
- [INS protein co-treated with Dexamethasone co-treated with 1-Methyl-3-isobutylxanthine co-treated with Indomethacin co-treated with bisphenol A] results in increased expression of TMEM258 mRNA (PMID 28628672)
- [INS protein co-treated with Dexamethasone co-treated with 1-Methyl-3-isobutylxanthine co-treated with Indomethacin co-treated with bisphenol A] results in increased expression of TMEM30B mRNA (PMID 28628672)
- [INS protein co-treated with Dexamethasone co-treated with 1-Methyl-3-isobutylxanthine co-treated with Indomethacin co-treated with bisphenol A] results in increased expression of TMEM38A mRNA (PMID 28628672)
- [INS protein co-treated with Dexamethasone co-treated with 1-Methyl-3-isobutylxanthine co-treated with Indomethacin co-treated with bisphenol A] results in increased expression of TMEM41A mRNA (PMID 28628672)
- [INS protein co-treated with Dexamethasone co-treated with 1-Methyl-3-isobutylxanthine co-treated with Indomethacin co-treated with bisphenol A] results in increased expression of TMEM42 mRNA (PMID 28628672)
- [INS protein co-treated with Dexamethasone co-treated with 1-Methyl-3-isobutylxanthine co-treated with Indomethacin co-treated with bisphenol A] results in increased expression of TMEM50B mRNA (PMID 28628672)
- [INS protein co-treated with Dexamethasone co-treated with 1-Methyl-3-isobutylxanthine co-treated with Indomethacin co-treated with bisphenol A] results in increased expression of TMEM59 mRNA (PMID 28628672)
- [INS protein co-treated with Dexamethasone co-treated with 1-Methyl-3-isobutylxanthine co-treated with Indomethacin co-treated with bisphenol A] results in increased expression of TMEM64 mRNA (PMID 28628672)
- [INS protein co-treated with Dexamethasone co-treated with 1-Methyl-3-isobutylxanthine co-treated with Indomethacin co-treated with bisphenol A] results in increased expression of TMEM86A mRNA (PMID 28628672)
- [INS protein co-treated with Dexamethasone co-treated with 1-Methyl-3-isobutylxanthine co-treated with Indomethacin co-treated with bisphenol A] results in increased expression of TMOD2 mRNA (PMID 28628672)
- [INS protein co-treated with Dexamethasone co-treated with 1-Methyl-3-isobutylxanthine co-treated with Indomethacin co-treated with bisphenol A] results in increased expression of TMSB15A mRNA (PMID 28628672)
- [INS protein co-treated with Dexamethasone co-treated with 1-Methyl-3-isobutylxanthine co-treated with Indomethacin co-treated with bisphenol A] results in increased expression of TNFAIP8 mRNA (PMID 28628672)
- [INS protein co-treated with Dexamethasone co-treated with 1-Methyl-3-isobutylxanthine co-treated with Indomethacin co-treated with bisphenol A] results in increased expression of TNFRSF1A mRNA (PMID 28628672)
- [INS protein co-treated with Dexamethasone co-treated with 1-Methyl-3-isobutylxanthine co-treated with Indomethacin co-treated with bisphenol A] results in increased expression of TNFSF10 mRNA (PMID 28628672)
- [INS protein co-treated with Dexamethasone co-treated with 1-Methyl-3-isobutylxanthine co-treated with Indomethacin co-treated with bisphenol A] results in increased expression of TNFSF12 mRNA (PMID 28628672)
- [INS protein co-treated with Dexamethasone co-treated with 1-Methyl-3-isobutylxanthine co-treated with Indomethacin co-treated with bisphenol A] results in increased expression of TNNC2 mRNA (PMID 28628672)
- [INS protein co-treated with Dexamethasone co-treated with 1-Methyl-3-isobutylxanthine co-treated with Indomethacin co-treated with bisphenol A] results in increased expression of TNNT3 mRNA (PMID 28628672)
- [INS protein co-treated with Dexamethasone co-treated with 1-Methyl-3-isobutylxanthine co-treated with Indomethacin co-treated with bisphenol A] results in increased expression of TOR1AIP1 mRNA (PMID 28628672)
- [INS protein co-treated with Dexamethasone co-treated with 1-Methyl-3-isobutylxanthine co-treated with Indomethacin co-treated with bisphenol A] results in increased expression of TOR4A mRNA (PMID 28628672)
- [INS protein co-treated with Dexamethasone co-treated with 1-Methyl-3-isobutylxanthine co-treated with Indomethacin co-treated with bisphenol A] results in increased expression of TRABD2A mRNA (PMID 28628672)
- [INS protein co-treated with Dexamethasone co-treated with 1-Methyl-3-isobutylxanthine co-treated with Indomethacin co-treated with bisphenol A] results in increased expression of TRAPPC10 mRNA (PMID 28628672)
- [INS protein co-treated with Dexamethasone co-treated with 1-Methyl-3-isobutylxanthine co-treated with Indomethacin co-treated with bisphenol A] results in increased expression of TRAPPC2B mRNA (PMID 28628672)
- [INS protein co-treated with Dexamethasone co-treated with 1-Methyl-3-isobutylxanthine co-treated with Indomethacin co-treated with bisphenol A] results in increased expression of TRAPPC6A mRNA (PMID 28628672)
- [INS protein co-treated with Dexamethasone co-treated with 1-Methyl-3-isobutylxanthine co-treated with Indomethacin co-treated with bisphenol A] results in increased expression of TRAPPC9 mRNA (PMID 28628672)
- [INS protein co-treated with Dexamethasone co-treated with 1-Methyl-3-isobutylxanthine co-treated with Indomethacin co-treated with bisphenol A] results in increased expression of TRIM35 mRNA (PMID 28628672)
- [INS protein co-treated with Dexamethasone co-treated with 1-Methyl-3-isobutylxanthine co-treated with Indomethacin co-treated with bisphenol A] results in increased expression of TRIM4 mRNA (PMID 28628672)
- [INS protein co-treated with Dexamethasone co-treated with 1-Methyl-3-isobutylxanthine co-treated with Indomethacin co-treated with bisphenol A] results in increased expression of TRIM6 mRNA (PMID 28628672)
- [INS protein co-treated with Dexamethasone co-treated with 1-Methyl-3-isobutylxanthine co-treated with Indomethacin co-treated with bisphenol A] results in increased expression of TRIQK mRNA (PMID 28628672)
- [INS protein co-treated with Dexamethasone co-treated with 1-Methyl-3-isobutylxanthine co-treated with Indomethacin co-treated with bisphenol A] results in increased expression of TRMT61A mRNA (PMID 28628672)
- [INS protein co-treated with Dexamethasone co-treated with 1-Methyl-3-isobutylxanthine co-treated with Indomethacin co-treated with bisphenol A] results in increased expression of TSPAN31 mRNA (PMID 28628672)
- [INS protein co-treated with Dexamethasone co-treated with 1-Methyl-3-isobutylxanthine co-treated with Indomethacin co-treated with bisphenol A] results in increased expression of TSPAN3 mRNA (PMID 28628672)
- [INS protein co-treated with Dexamethasone co-treated with 1-Methyl-3-isobutylxanthine co-treated with Indomethacin co-treated with bisphenol A] results in increased expression of TSPAN6 mRNA (PMID 28628672)
- [INS protein co-treated with Dexamethasone co-treated with 1-Methyl-3-isobutylxanthine co-treated with Indomethacin co-treated with bisphenol A] results in increased expression of TUBA8 mRNA (PMID 28628672)
- [INS protein co-treated with Dexamethasone co-treated with 1-Methyl-3-isobutylxanthine co-treated with Indomethacin co-treated with bisphenol A] results in increased expression of TUSC2 mRNA (PMID 28628672)
- [INS protein co-treated with Dexamethasone co-treated with 1-Methyl-3-isobutylxanthine co-treated with Indomethacin co-treated with bisphenol A] results in increased expression of TWIST2 mRNA (PMID 28628672)
- [INS protein co-treated with Dexamethasone co-treated with 1-Methyl-3-isobutylxanthine co-treated with Indomethacin co-treated with bisphenol A] results in increased expression of UBE2D4 mRNA (PMID 28628672)
- [INS protein co-treated with Dexamethasone co-treated with 1-Methyl-3-isobutylxanthine co-treated with Indomethacin co-treated with bisphenol A] results in increased expression of UBE2H mRNA (PMID 28628672)
- [INS protein co-treated with Dexamethasone co-treated with 1-Methyl-3-isobutylxanthine co-treated with Indomethacin co-treated with bisphenol A] results in increased expression of UBR1 mRNA (PMID 28628672)
- [INS protein co-treated with Dexamethasone co-treated with 1-Methyl-3-isobutylxanthine co-treated with Indomethacin co-treated with bisphenol A] results in increased expression of UNC50 mRNA (PMID 28628672)
- [INS protein co-treated with Dexamethasone co-treated with 1-Methyl-3-isobutylxanthine co-treated with Indomethacin co-treated with bisphenol A] results in increased expression of UNC93B1 mRNA (PMID 28628672)
- [INS protein co-treated with Dexamethasone co-treated with 1-Methyl-3-isobutylxanthine co-treated with Indomethacin co-treated with bisphenol A] results in increased expression of USP15 mRNA (PMID 28628672)
- [INS protein co-treated with Dexamethasone co-treated with 1-Methyl-3-isobutylxanthine co-treated with Indomethacin co-treated with bisphenol A] results in increased expression of USP18 mRNA (PMID 28628672)
- [INS protein co-treated with Dexamethasone co-treated with 1-Methyl-3-isobutylxanthine co-treated with Indomethacin co-treated with bisphenol A] results in increased expression of USP30-AS1 mRNA (PMID 28628672)
- [INS protein co-treated with Dexamethasone co-treated with 1-Methyl-3-isobutylxanthine co-treated with Indomethacin co-treated with bisphenol A] results in increased expression of USP39 mRNA (PMID 28628672)
- [INS protein co-treated with Dexamethasone co-treated with 1-Methyl-3-isobutylxanthine co-treated with Indomethacin co-treated with bisphenol A] results in increased expression of USP41P mRNA (PMID 28628672)
- [INS protein co-treated with Dexamethasone co-treated with 1-Methyl-3-isobutylxanthine co-treated with Indomethacin co-treated with bisphenol A] results in increased expression of USP53 mRNA (PMID 28628672)
- [INS protein co-treated with Dexamethasone co-treated with 1-Methyl-3-isobutylxanthine co-treated with Indomethacin co-treated with bisphenol A] results in increased expression of USPL1 mRNA (PMID 28628672)
- [INS protein co-treated with Dexamethasone co-treated with 1-Methyl-3-isobutylxanthine co-treated with Indomethacin co-treated with bisphenol A] results in increased expression of UTP15 mRNA (PMID 28628672)
- [INS protein co-treated with Dexamethasone co-treated with 1-Methyl-3-isobutylxanthine co-treated with Indomethacin co-treated with bisphenol A] results in increased expression of VAMP4 mRNA (PMID 28628672)
- [INS protein co-treated with Dexamethasone co-treated with 1-Methyl-3-isobutylxanthine co-treated with Indomethacin co-treated with bisphenol A] results in increased expression of VCAM1 mRNA (PMID 28628672)
- [INS protein co-treated with Dexamethasone co-treated with 1-Methyl-3-isobutylxanthine co-treated with Indomethacin co-treated with bisphenol A] results in increased expression of VEGFC mRNA (PMID 28628672)
- [INS protein co-treated with Dexamethasone co-treated with 1-Methyl-3-isobutylxanthine co-treated with Indomethacin co-treated with bisphenol A] results in increased expression of VIT mRNA (PMID 28628672)
- [INS protein co-treated with Dexamethasone co-treated with 1-Methyl-3-isobutylxanthine co-treated with Indomethacin co-treated with bisphenol A] results in increased expression of VKORC1 mRNA (PMID 28628672)
- [INS protein co-treated with Dexamethasone co-treated with 1-Methyl-3-isobutylxanthine co-treated with Indomethacin co-treated with bisphenol A] results in increased expression of VPS4B mRNA (PMID 28628672)
- [INS protein co-treated with Dexamethasone co-treated with 1-Methyl-3-isobutylxanthine co-treated with Indomethacin co-treated with bisphenol A] results in increased expression of VSIR mRNA (PMID 28628672)
- [INS protein co-treated with Dexamethasone co-treated with 1-Methyl-3-isobutylxanthine co-treated with Indomethacin co-treated with bisphenol A] results in increased expression of VTN mRNA (PMID 28628672)
- [INS protein co-treated with Dexamethasone co-treated with 1-Methyl-3-isobutylxanthine co-treated with Indomethacin co-treated with bisphenol A] results in increased expression of WASF3 mRNA (PMID 28628672)
- [INS protein co-treated with Dexamethasone co-treated with 1-Methyl-3-isobutylxanthine co-treated with Indomethacin co-treated with bisphenol A] results in increased expression of WBP1 mRNA (PMID 28628672)
- [INS protein co-treated with Dexamethasone co-treated with 1-Methyl-3-isobutylxanthine co-treated with Indomethacin co-treated with bisphenol A] results in increased expression of WDCP mRNA (PMID 28628672)
- [INS protein co-treated with Dexamethasone co-treated with 1-Methyl-3-isobutylxanthine co-treated with Indomethacin co-treated with bisphenol A] results in increased expression of WDFY3-AS2 mRNA (PMID 28628672)
- [INS protein co-treated with Dexamethasone co-treated with 1-Methyl-3-isobutylxanthine co-treated with Indomethacin co-treated with bisphenol A] results in increased expression of WDR19 mRNA (PMID 28628672)
- [INS protein co-treated with Dexamethasone co-treated with 1-Methyl-3-isobutylxanthine co-treated with Indomethacin co-treated with bisphenol A] results in increased expression of WDR83 mRNA (PMID 28628672)
- [INS protein co-treated with Dexamethasone co-treated with 1-Methyl-3-isobutylxanthine co-treated with Indomethacin co-treated with bisphenol A] results in increased expression of WHAMM mRNA (PMID 28628672)
- [INS protein co-treated with Dexamethasone co-treated with 1-Methyl-3-isobutylxanthine co-treated with Indomethacin co-treated with bisphenol A] results in increased expression of WIPF2 mRNA (PMID 28628672)
- [INS protein co-treated with Dexamethasone co-treated with 1-Methyl-3-isobutylxanthine co-treated with Indomethacin co-treated with bisphenol A] results in increased expression of WNT11 mRNA (PMID 28628672)
- [INS protein co-treated with Dexamethasone co-treated with 1-Methyl-3-isobutylxanthine co-treated with Indomethacin co-treated with bisphenol A] results in increased expression of WWOX mRNA (PMID 28628672)
- [INS protein co-treated with Dexamethasone co-treated with 1-Methyl-3-isobutylxanthine co-treated with Indomethacin co-treated with bisphenol A] results in increased expression of XPA mRNA (PMID 28628672)
- [INS protein co-treated with Dexamethasone co-treated with 1-Methyl-3-isobutylxanthine co-treated with Indomethacin co-treated with bisphenol A] results in increased expression of XRCC1 mRNA (PMID 28628672)
- [INS protein co-treated with Dexamethasone co-treated with 1-Methyl-3-isobutylxanthine co-treated with Indomethacin co-treated with bisphenol A] results in increased expression of YIPF1 mRNA (PMID 28628672)
- [INS protein co-treated with Dexamethasone co-treated with 1-Methyl-3-isobutylxanthine co-treated with Indomethacin co-treated with bisphenol A] results in increased expression of YIPF6 mRNA (PMID 28628672)
- [INS protein co-treated with Dexamethasone co-treated with 1-Methyl-3-isobutylxanthine co-treated with Indomethacin co-treated with bisphenol A] results in increased expression of YPEL3 mRNA (PMID 28628672)
- [INS protein co-treated with Dexamethasone co-treated with 1-Methyl-3-isobutylxanthine co-treated with Indomethacin co-treated with bisphenol A] results in increased expression of YTHDF2 mRNA (PMID 28628672)
- [INS protein co-treated with Dexamethasone co-treated with 1-Methyl-3-isobutylxanthine co-treated with Indomethacin co-treated with bisphenol A] results in increased expression of ZAN mRNA (PMID 28628672)
- [INS protein co-treated with Dexamethasone co-treated with 1-Methyl-3-isobutylxanthine co-treated with Indomethacin co-treated with bisphenol A] results in increased expression of ZBTB9 mRNA (PMID 28628672)
- [INS protein co-treated with Dexamethasone co-treated with 1-Methyl-3-isobutylxanthine co-treated with Indomethacin co-treated with bisphenol A] results in increased expression of ZFAND5 mRNA (PMID 28628672)
- [INS protein co-treated with Dexamethasone co-treated with 1-Methyl-3-isobutylxanthine co-treated with Indomethacin co-treated with bisphenol A] results in increased expression of ZFP62 mRNA (PMID 28628672)
- [INS protein co-treated with Dexamethasone co-treated with 1-Methyl-3-isobutylxanthine co-treated with Indomethacin co-treated with bisphenol A] results in increased expression of ZFTRAF1 mRNA (PMID 28628672)
- [INS protein co-treated with Dexamethasone co-treated with 1-Methyl-3-isobutylxanthine co-treated with Indomethacin co-treated with bisphenol A] results in increased expression of ZFYVE1 mRNA (PMID 28628672)
- [INS protein co-treated with Dexamethasone co-treated with 1-Methyl-3-isobutylxanthine co-treated with Indomethacin co-treated with bisphenol A] results in increased expression of ZHX3 mRNA (PMID 28628672)
- [INS protein co-treated with Dexamethasone co-treated with 1-Methyl-3-isobutylxanthine co-treated with Indomethacin co-treated with bisphenol A] results in increased expression of ZMYND12 mRNA (PMID 28628672)
- [INS protein co-treated with Dexamethasone co-treated with 1-Methyl-3-isobutylxanthine co-treated with Indomethacin co-treated with bisphenol A] results in increased expression of ZNF157 mRNA (PMID 28628672)
- [INS protein co-treated with Dexamethasone co-treated with 1-Methyl-3-isobutylxanthine co-treated with Indomethacin co-treated with bisphenol A] results in increased expression of ZNF17 mRNA (PMID 28628672)
- [INS protein co-treated with Dexamethasone co-treated with 1-Methyl-3-isobutylxanthine co-treated with Indomethacin co-treated with bisphenol A] results in increased expression of ZNF248 mRNA (PMID 28628672)
- [INS protein co-treated with Dexamethasone co-treated with 1-Methyl-3-isobutylxanthine co-treated with Indomethacin co-treated with bisphenol A] results in increased expression of ZNF282 mRNA (PMID 28628672)
- [INS protein co-treated with Dexamethasone co-treated with 1-Methyl-3-isobutylxanthine co-treated with Indomethacin co-treated with bisphenol A] results in increased expression of ZNF287 mRNA (PMID 28628672)
- [INS protein co-treated with Dexamethasone co-treated with 1-Methyl-3-isobutylxanthine co-treated with Indomethacin co-treated with bisphenol A] results in increased expression of ZNF2 mRNA (PMID 28628672)
- [INS protein co-treated with Dexamethasone co-treated with 1-Methyl-3-isobutylxanthine co-treated with Indomethacin co-treated with bisphenol A] results in increased expression of ZNF32 mRNA (PMID 28628672)
- [INS protein co-treated with Dexamethasone co-treated with 1-Methyl-3-isobutylxanthine co-treated with Indomethacin co-treated with bisphenol A] results in increased expression of ZNF33A mRNA (PMID 28628672)
- [INS protein co-treated with Dexamethasone co-treated with 1-Methyl-3-isobutylxanthine co-treated with Indomethacin co-treated with bisphenol A] results in increased expression of ZNF395 mRNA (PMID 28628672)
- [INS protein co-treated with Dexamethasone co-treated with 1-Methyl-3-isobutylxanthine co-treated with Indomethacin co-treated with bisphenol A] results in increased expression of ZNF397 mRNA (PMID 28628672)
- [INS protein co-treated with Dexamethasone co-treated with 1-Methyl-3-isobutylxanthine co-treated with Indomethacin co-treated with bisphenol A] results in increased expression of ZNF436 mRNA (PMID 28628672)
- [INS protein co-treated with Dexamethasone co-treated with 1-Methyl-3-isobutylxanthine co-treated with Indomethacin co-treated with bisphenol A] results in increased expression of ZNF572 mRNA (PMID 28628672)
- [INS protein co-treated with Dexamethasone co-treated with 1-Methyl-3-isobutylxanthine co-treated with Indomethacin co-treated with bisphenol A] results in increased expression of ZNF624 mRNA (PMID 28628672)
- [INS protein co-treated with Dexamethasone co-treated with 1-Methyl-3-isobutylxanthine co-treated with Indomethacin co-treated with bisphenol A] results in increased expression of ZNF689 mRNA (PMID 28628672)
- [INS protein co-treated with Dexamethasone co-treated with 1-Methyl-3-isobutylxanthine co-treated with Indomethacin co-treated with bisphenol A] results in increased expression of ZNF70 mRNA (PMID 28628672)
- [INS protein co-treated with Dexamethasone co-treated with 1-Methyl-3-isobutylxanthine co-treated with Indomethacin co-treated with bisphenol A] results in increased expression of ZNF713 mRNA (PMID 28628672)
- [INS protein co-treated with Dexamethasone co-treated with 1-Methyl-3-isobutylxanthine co-treated with Indomethacin co-treated with bisphenol A] results in increased expression of ZNF721 mRNA (PMID 28628672)
- [INS protein co-treated with Dexamethasone co-treated with 1-Methyl-3-isobutylxanthine co-treated with Indomethacin co-treated with bisphenol A] results in increased expression of ZNF821 mRNA (PMID 28628672)
- [INS protein co-treated with Dexamethasone co-treated with 1-Methyl-3-isobutylxanthine co-treated with Indomethacin co-treated with bisphenol A] results in increased expression of ZNF823 mRNA (PMID 28628672)
- [INS protein co-treated with Dexamethasone co-treated with 1-Methyl-3-isobutylxanthine co-treated with Indomethacin co-treated with bisphenol A] results in increased expression of ZNRF3 mRNA (PMID 28628672)
- [INS protein co-treated with Dexamethasone co-treated with 1-Methyl-3-isobutylxanthine co-treated with Indomethacin co-treated with bisphenol A] results in increased expression of ZRSR2P1 mRNA (PMID 28628672)
- [INS protein co-treated with Dexamethasone co-treated with 1-Methyl-3-isobutylxanthine co-treated with Indomethacin co-treated with bisphenol A] results in increased expression of ZSCAN21 mRNA (PMID 28628672)
- [INS protein co-treated with Dexamethasone co-treated with 1-Methyl-3-isobutylxanthine co-treated with Indomethacin co-treated with bisphenol A] results in increased expression of ZSCAN9 mRNA (PMID 28628672)
- [INS protein co-treated with Dexamethasone co-treated with 1-Methyl-3-isobutylxanthine co-treated with Indomethacin co-treated with bisphenol A] results in increased expression of ZSWIM3 mRNA (PMID 28628672)
- [INS protein co-treated with Dexamethasone co-treated with 1-Methyl-3-isobutylxanthine co-treated with Indomethacin co-treated with bisphenol F] affects the expression of NDFIP1 mRNA (PMID 28628672)
- [INS protein co-treated with Dexamethasone co-treated with 1-Methyl-3-isobutylxanthine co-treated with Indomethacin co-treated with bisphenol F] affects the expression of NMB mRNA (PMID 28628672)
- [INS protein co-treated with Dexamethasone co-treated with 1-Methyl-3-isobutylxanthine co-treated with Indomethacin co-treated with bisphenol F] affects the expression of PDGFD mRNA (PMID 28628672)
- [INS protein co-treated with Dexamethasone co-treated with 1-Methyl-3-isobutylxanthine co-treated with Indomethacin co-treated with bisphenol F] affects the expression of SEM1 mRNA (PMID 28628672)
- [INS protein co-treated with Dexamethasone co-treated with 1-Methyl-3-isobutylxanthine co-treated with Indomethacin co-treated with bisphenol F] affects the expression of UBA1 mRNA (PMID 28628672)
- [INS protein co-treated with Dexamethasone co-treated with 1-Methyl-3-isobutylxanthine co-treated with Indomethacin co-treated with bisphenol F] results in decreased expression of INVS mRNA (PMID 28628672)
- [INS protein co-treated with Dexamethasone co-treated with 1-Methyl-3-isobutylxanthine co-treated with Indomethacin co-treated with bisphenol F] results in decreased expression of ISG15 mRNA (PMID 28628672)
- [INS protein co-treated with Dexamethasone co-treated with 1-Methyl-3-isobutylxanthine co-treated with Indomethacin co-treated with bisphenol F] results in decreased expression of IST1 mRNA (PMID 28628672)
- [INS protein co-treated with Dexamethasone co-treated with 1-Methyl-3-isobutylxanthine co-treated with Indomethacin co-treated with bisphenol F] results in decreased expression of ITGB5 mRNA (PMID 28628672)
- [INS protein co-treated with Dexamethasone co-treated with 1-Methyl-3-isobutylxanthine co-treated with Indomethacin co-treated with bisphenol F] results in decreased expression of ITPR3 mRNA (PMID 28628672)
- [INS protein co-treated with Dexamethasone co-treated with 1-Methyl-3-isobutylxanthine co-treated with Indomethacin co-treated with bisphenol F] results in decreased expression of ITPRIP mRNA (PMID 28628672)
- [INS protein co-treated with Dexamethasone co-treated with 1-Methyl-3-isobutylxanthine co-treated with Indomethacin co-treated with bisphenol F] results in decreased expression of IWS1 mRNA (PMID 28628672)
- [INS protein co-treated with Dexamethasone co-treated with 1-Methyl-3-isobutylxanthine co-treated with Indomethacin co-treated with bisphenol F] results in decreased expression of JAM3 mRNA (PMID 28628672)
- [INS protein co-treated with Dexamethasone co-treated with 1-Methyl-3-isobutylxanthine co-treated with Indomethacin co-treated with bisphenol F] results in decreased expression of JUP mRNA (PMID 28628672)
- [INS protein co-treated with Dexamethasone co-treated with 1-Methyl-3-isobutylxanthine co-treated with Indomethacin co-treated with bisphenol F] results in decreased expression of KANSL2 mRNA (PMID 28628672)
- [INS protein co-treated with Dexamethasone co-treated with 1-Methyl-3-isobutylxanthine co-treated with Indomethacin co-treated with bisphenol F] results in decreased expression of KANSL3 mRNA (PMID 28628672)
- [INS protein co-treated with Dexamethasone co-treated with 1-Methyl-3-isobutylxanthine co-treated with Indomethacin co-treated with bisphenol F] results in decreased expression of KAT2A mRNA (PMID 28628672)
- [INS protein co-treated with Dexamethasone co-treated with 1-Methyl-3-isobutylxanthine co-treated with Indomethacin co-treated with bisphenol F] results in decreased expression of KBTBD11 mRNA (PMID 28628672)
- [INS protein co-treated with Dexamethasone co-treated with 1-Methyl-3-isobutylxanthine co-treated with Indomethacin co-treated with bisphenol F] results in decreased expression of KIAA0232 mRNA (PMID 28628672)
- [INS protein co-treated with Dexamethasone co-treated with 1-Methyl-3-isobutylxanthine co-treated with Indomethacin co-treated with bisphenol F] results in decreased expression of KIAA1549L mRNA (PMID 28628672)
- [INS protein co-treated with Dexamethasone co-treated with 1-Methyl-3-isobutylxanthine co-treated with Indomethacin co-treated with bisphenol F] results in decreased expression of KLHL22 mRNA (PMID 28628672)
- [INS protein co-treated with Dexamethasone co-treated with 1-Methyl-3-isobutylxanthine co-treated with Indomethacin co-treated with bisphenol F] results in decreased expression of KRT31 mRNA (PMID 28628672)
- [INS protein co-treated with Dexamethasone co-treated with 1-Methyl-3-isobutylxanthine co-treated with Indomethacin co-treated with bisphenol F] results in decreased expression of KRT34 mRNA (PMID 28628672)
